Regulon: sucA regulon
Organism: Ralstonia eutropha JMP134
Source: RegPrecise 3
Regulator type: RNA regulatory element
Size: 3 genes in 1 operons
Method: comparative genomics reconstruction; positions are relative to the first gene's start codon
Biological process: Tricarboxylic acid cycle
Regulator family: RF01070
Regulog: sucA - Ralstonia

Regulated operons:
- sucA-sucB-lpdA. Element: TTTGCGATCCGCTAA... at -88 (score 80). Genes: sucA (Reut_A2047): 2-oxoglutarate dehydrogenase E1 component (EC 1.2.4.2); sucB (Reut_A2046): Dihydrolipoamide succinyltransferase component (E2) of 2-oxoglutarate dehydrogenase complex (EC 2.3.1.61); lpdA (Reut_A2045): Dihydrolipoamide dehydrogenase of 2-oxoglutarate dehydrogenase (EC 1.8.1.4).
